urea degradation II

Organisms with evidence: Glycine max, Arabidopsis thaliana
Source: PlantCyc 17.0

Identifier: PWY-5704
Pathway class: Urea Degradation
Part of: superpathway of allantoin degradation in plants
Expected taxonomic range: Bacteria; Viridiplantae; Fungi
References: PMID 10652150, 15090492, 17464061, 9155571

Summary:
Many organisms possess enzymes for the transformation of urea into ammonia and CO2. and urea carboxylase, respectively. urease catalyzes the ATP independent cleavage of the amide bonds of urea, forming ammonia and CO2 in a single step. Ureases have been described in plants, fungi, and bacteria, and have been extensively characterized. This enzyme is nickel dependent, and a number of accessory proteins are necessary for formation of the active enzyme [PMID 12896998, 17205208]. The enzyme is particularly important for the human pathogen Helicobacter pylori, which uses ammonia production by urease for raising the pH in its microenvironment, as well as for controlling the pH homeostasis within the cell [PMID 17464061]. In that organism, urease accounts for 10–15% of the total protein content of the cell [PMID 9155571]. The other route of urea conversion, catalyzed by urea carboxylase, has been reported for yeast, algae [PMID 5679987, 4556303, 6753831] and some bacteria [PMID 15090492]. It is described in urea degradation I.

Reactions in order:
1. 2 H+ + urea + H2O => 2 ammonium + CO2 (EC 3.5.1.5; UREASE-RXN)
   enzyme: urease [Glycine max], encoded by G-821; evidence: PMID 7907165. Note: Eu4 encoded urease is the ubiquitous (metabolic) urease of soybean.
   enzyme: urease [Arabidopsis thaliana], encoded by AT1G67550

Genes (2): G-821, AT1G67550
